# hsa-miR-4653-3p

Organism: Homo sapiens
Source: miRTarBase
Content: experimentally tested microRNA to target interactions; genes are those of the organism named

Repressed targets with strong evidence (1):
- FRS2 (fibroblast growth factor receptor substrate 2): Immunohistochemistry, Luciferase reporter assay, Microarray, qRT-PCR, Western blot (site UCAUUUCUAAACACUAACUCCU, UUUAUUUUUUUUAGAUAACUCCA); PMID 27533459

Weak evidence from HITS-CLIP, PMID 19536157 (2):
PTPRC GLUL

Weak evidence from HITS-CLIP, PMID 23313552 (1):
PER2

Weak evidence from HITS-CLIP, PMID 23706177 (1):
- TVP23C (trans-golgi network vesicle protein 23 homolog C)

Weak evidence from HITS-CLIP, PMID 23824327 (11):
EMC3, GALNT6, GNA12, HYPK, MAP1LC3B, MCUR1, NUDT3, ORMDL3, PLCE1, XPNPEP3, ZNF675

Weak evidence from HITS-CLIP, PMID 27418678 (6):
ARFGEF3 ATAD3C RAB3IP RAB40B SNX2 ZNF878

Weak evidence from PAR-CLIP, PMID 20371350 (6):
- ACTR2 (actin related protein 2)
- ARHGDIA (Rho GDP dissociation inhibitor alpha)
- CENPQ (centromere protein Q)
- COL1A2 (collagen type I alpha 2 chain)
- ERCC8 (ERCC excision repair 8, CSA ubiquitin ligase complex subunit)
- KLHL15 (kelch like family member 15)

Weak evidence from PAR-CLIP, PMID 21572407 (6):
- ATXN1 (ataxin 1)
- CGAS (cyclic GMP-AMP synthase)
- PXK (PX domain containing serine/threonine kinase like)
- SNRPA1 (small nuclear ribonucleoprotein polypeptide A')
- TRPC3 (transient receptor potential cation channel subfamily C member 3)
- ZNF805 (zinc finger protein 805)

Weak evidence from PAR-CLIP, PMID 22012620 (4):
- TRIM71 (tripartite motif containing 71)
- DDX6 (DEAD-box helicase 6)
- TM4SF5 (transmembrane 4 L six family member 5)
- TCN2 (transcobalamin 2)

Weak evidence from PAR-CLIP, PMID 23446348 (10):
- UBN2 (ubinuclein 2)
- GLRX (glutaredoxin)
- AGTPBP1 (ATP/GTP binding carboxypeptidase 1)
- TRAF3IP2 (TRAF3 interacting protein 2)
- ABCA6 (ATP binding cassette subfamily A member 6)
- FAM161B (FAM161 centrosomal protein B)
- CREBL2 (cAMP responsive element binding protein like 2)
- MED16 (mediator complex subunit 16)
- DNAJC10 (DnaJ heat shock protein family (Hsp40) member C10)
- ZNF584 (zinc finger protein 584)

Weak evidence from PAR-CLIP, PMID 23592263 (12):
- RPS14 (ribosomal protein S14)
- RNF41 (ring finger protein 41)
- PTEN (phosphatase and tensin homolog)
- ATG2A (autophagy related 2A)
- EIF1 (eukaryotic translation initiation factor 1)
- SIX4 (SIX homeobox 4)
- SMC5 (structural maintenance of chromosomes 5)
- ZNF587 (zinc finger protein 587)
- ZNF384 (zinc finger protein 384)
- MAT2A (methionine adenosyltransferase 2A)
- SRSF1 (serine and arginine rich splicing factor 1)
- NAA40 (N-alpha-acetyltransferase 40, NatD catalytic subunit)

Weak evidence from PAR-CLIP, PMID 24398324 (3):
TMED4, STARD13, BTG2

Weak evidence from PAR-CLIP, PMID 26701625 (2):
- RPAP1 (RNA polymerase II associated protein 1)
- KIAA1143 (KIAA1143)

Weak evidence from PAR-CLIP, PMID 27292025 (2):
BCL2L11 ZBTB34
